A human signalling or metabolic network element (an asterisk marks a variant)

Definition
TARDBP* -| CxI -> Q

Steps
1. TARDBP* inhibits CxI (MT-ND1+MT-ND2+MT-ND3+MT-ND4+MT-ND5+MT-ND6+NDUFS1+NDUFS2+NDUFS3+NDUFS4+NDUFS5+NDUFS6+NDUFS7+NDUFS8+NDUFV1+NDUFV2+NDUFV3+NDUFA1+NDUFA2+NDUFA3+COXFA4+NDUFA5+NDUFA6+NDUFA7+NDUFA8+NDUFA9+NDUFA10+NDUFAB1+NDUFA11+NDUFA12+NDUFA13+NDUFB1+NDUFB2+NDUFB3+NDUFB4+NDUFB5+NDUFB6+NDUFB7+NDUFB8+NDUFB9+NDUFB10+NDUFB11+NDUFC1+NDUFC2).
2. CxI leads to Q (Ubiquinone).

Variants
- 23435v1 (TARDBP*)  TARDBP mutation

Metabolites
- Ubiquinone (C00399)

Genes
- TARDBP; TAR DNA binding protein (GeneID 23435)
- ND1; NADH dehydrogenase, subunit 1 (complex I) (GeneID 4535)
- ND2; MTND2 (GeneID 4536)
- ND3; NADH dehydrogenase, subunit 3 (complex I) (GeneID 4537)
- ND4; NADH dehydrogenase, subunit 4 (complex I) (GeneID 4538)
- ND5; NADH dehydrogenase, subunit 5 (complex I) (GeneID 4540)
- ND6; NADH dehydrogenase, subunit 6 (complex I) (GeneID 4541)
- NDUFS1; NADH:ubiquinone oxidoreductase core subunit S1 (GeneID 4719)
- NDUFS2; NADH:ubiquinone oxidoreductase core subunit S2 (GeneID 4720)
- NDUFS3; NADH:ubiquinone oxidoreductase core subunit S3 (GeneID 4722)
- NDUFS4; NADH:ubiquinone oxidoreductase subunit S4 (GeneID 4724)
- NDUFS5; NADH:ubiquinone oxidoreductase subunit S5 (GeneID 4725)
- NDUFS6; NADH:ubiquinone oxidoreductase subunit S6 (GeneID 4726)
- NDUFS7; NADH:ubiquinone oxidoreductase core subunit S7 (GeneID 374291)
- NDUFS8; NADH:ubiquinone oxidoreductase core subunit S8 (GeneID 4728)
- NDUFV1; NADH:ubiquinone oxidoreductase core subunit V1 (GeneID 4723)
- NDUFV2; NADH:ubiquinone oxidoreductase core subunit V2 (GeneID 4729)
- NDUFV3; NADH:ubiquinone oxidoreductase subunit V3 (GeneID 4731)
- NDUFA1; NADH:ubiquinone oxidoreductase subunit A1 (GeneID 4694)
- NDUFA2; NADH:ubiquinone oxidoreductase subunit A2 (GeneID 4695)
- NDUFA3; NADH:ubiquinone oxidoreductase subunit A3 (GeneID 4696)
- NDUFA4; NDUFA4 mitochondrial complex associated (GeneID 4697)
- NDUFA5; NADH:ubiquinone oxidoreductase subunit A5 (GeneID 4698)
- NDUFA6; NADH:ubiquinone oxidoreductase subunit A6 (GeneID 4700)
- NDUFA7; NADH:ubiquinone oxidoreductase subunit A7 (GeneID 4701)
- NDUFA8; NADH:ubiquinone oxidoreductase subunit A8 (GeneID 4702)
- NDUFA9; NADH:ubiquinone oxidoreductase subunit A9 (GeneID 4704)
- NDUFA10; NADH:ubiquinone oxidoreductase subunit A10 (GeneID 4705)
- NDUFAB1; NADH:ubiquinone oxidoreductase subunit AB1 (GeneID 4706)
- NDUFA11; NADH:ubiquinone oxidoreductase subunit A11 (GeneID 126328)
- NDUFA12; NADH:ubiquinone oxidoreductase subunit A12 (GeneID 55967)
- NDUFA13; NADH:ubiquinone oxidoreductase subunit A13 (GeneID 51079)
- NDUFB1; NADH:ubiquinone oxidoreductase subunit B1 (GeneID 4707)
- NDUFB2; NADH:ubiquinone oxidoreductase subunit B2 (GeneID 4708)
- NDUFB3; NADH:ubiquinone oxidoreductase subunit B3 (GeneID 4709)
- NDUFB4; NADH:ubiquinone oxidoreductase subunit B4 (GeneID 4710)
- NDUFB5; NADH:ubiquinone oxidoreductase subunit B5 (GeneID 4711)
- NDUFB6; NADH:ubiquinone oxidoreductase subunit B6 (GeneID 4712)
- NDUFB7; NADH:ubiquinone oxidoreductase subunit B7 (GeneID 4713)
- NDUFB8; NADH:ubiquinone oxidoreductase subunit B8 (GeneID 4714)
- NDUFB9; NADH:ubiquinone oxidoreductase subunit B9 (GeneID 4715)
- NDUFB10; NADH:ubiquinone oxidoreductase subunit B10 (GeneID 4716)
- NDUFB11; NADH:ubiquinone oxidoreductase subunit B11 (GeneID 54539)
- NDUFC1; NADH:ubiquinone oxidoreductase subunit C1 (GeneID 4717)
- NDUFC2; NADH:ubiquinone oxidoreductase subunit C2 (GeneID 4718)

This network is Mutation-caused aberrant TDP43 to electron transfer in Complex I.
KEGG network element N01136, Homo sapiens
Type: Variant

Network maps
- Amyotrophic lateral sclerosis (nt06464)
- Pathways of neurodegeneration (nt06466)

Pathways
- Amyotrophic lateral sclerosis (hsa05014)

Diseases
- Amyotrophic lateral sclerosis (ALS) (H00058)

References
- Kodavati M et al. Altered Mitochondrial Dynamics in Motor Neuron Disease: An Emerging Perspective. Cells 9:E1065 (2020) doi:10.3390/cells9041065
- Wang W et al. The inhibition of TDP-43 mitochondrial localization blocks its neuronal toxicity. Nat Med 22:869-78 (2016) doi:10.1038/nm.4130
